miR-223 regulates the canonical NFKB pathway and other pathways related to cancer
miRNA-223 at the crossroads of inflammation and cancer. Jacob Jeffries, et al. Cancer Lett. ;451:136-141. PMC6441621, F1

miR-223 regulates the canonical NF-κB pathway and other pathways related to cancer. miR-223 is released from neutrophils and macrophages as a cargo of macrovesicles, exosomes, and possibly high-density lipoproteins (HDL), that can be delivered to phagocytes or nonphagocytic cells. Macrophages, in addition, deliver miR-223 into recipient cells through gap junctions. miR-223 is transcribed under the control of PU.1 and C/EBP family transcriptional factors and others, which also contributes to the cytosolic pool of miR-223. miR-223 suppresses the canonical NF-κB pathway by downregulating the expression of components in the signaling transduction pathway. In addition, miR-223 directly targets STAT1 and STAT3 and NLRP3 to suppress the inflammasome activation and production of inflammatory cytokines. In various cancer cells, miR-223 regulates genes involved in cell proliferation, survival, differentiation, immune evasion, cell adhesion and migration. Note, only selected direct miR-223 targets are included, and the target genes are different depending on the cell type investigated.

Automatic matches of the figure's words to Homo sapiens gene names (unchecked): RASA1, PKNOX1, NFAT5, MYD88, IRAK1, IRAK4, TRAF6, TAB1, STAT1, STMN1, IGF1R, CUL1, FOXO1, NLRP3, MEF2C, STAT5A, STAT3, MAFB, REL
